Synephrine
Mesocricetus auratus, Comparative Toxicogenomics Database, MeSH D013578

Effects on cell and tissue processes:
- Synephrine results in increased lipid catabolic process, in Adipocytes, White (PMID 10344530)
